(5S)-3-[(2E,6R,8E,10E,12E)-2,6-dimethyltetradeca-2,8,10,12-tetraenoyl]-5-(hydroxymethyl)pyrrolidine-2,4-dione = trichosetin
Rhea reaction RHEA:67328

Participants:
- (5S)-3-[(2E,6R,8E,10E,12E)-2,6-dimethyltetradeca-2,8,10,12-tetraenoyl]-5-(hydroxymethyl)pyrrolidine-2,4-dione [(5S)-3-[(2E,6R,8E,10E,12E)-2,6-dimethyltetradeca-2,8,10,12-tetraenoyl]-5-(hydroxymethyl)-2,4-dioxopyrrolidin-3-ide]: CHEBI:169938; formula C21H28NO4, charge -1; SMILES C/C=C/C=C/C=C/C[C@H](C)CC/C=C(\C)C(=O)[C-]1C(=O)N[C@@H](CO)C1=O
- trichosetin [trichosetin(1−)]: CHEBI:142061; formula C21H28NO4, charge -1; SMILES C/C=C/[C@@H]1C=C[C@@H]2C[C@H](C)CC[C@H]2[C@]1(C)/C([O-])=C1/C(=O)N[C@@H](CO)C1=O
Reaction SMILES (left to right): C/C=C/C=C/C=C/C[C@H](C)CC/C=C(\C)C(=O)[C-]1C(=O)N[C@@H](CO)C1=O>>[H][C@@]12CC[C@@H](C)C[C@@]1([H])C=C[C@@]([H])(/C=C/C)[C@@]2(C)/C([O-])=C1/C(=O)N[C@@H](CO)C1=O
Status: approved, chemically balanced.

Enzymes curated in Swiss-Prot (3 proteins, 3 organisms):
- Fusarium sp. (strain FN080326): fsa2, Diels-Alderase fsa2 (A0A0E4AYE7; physiological direction left-to-right; experimental; PMID:28401214, PMID:34121297)
- Fusarium heterosporum: eqx3, Diels-Alderase fsa2 (S4W887; physiological direction left-to-right; by similarity)
- Gibberella fujikuroi (strain CBS 195.34 / IMI 58289 / NRRL A-6831) (Bakanae and foot rot disease fungus) (Fusarium fujikuroi): DA, Diels-Alderase (S0DV66; physiological direction left-to-right; by similarity)

Literature: PMID:28401214, PMID:25770422
